Caption: Mycothiol biosynthetic pathway.
Paper: New Targets and Inhibitors of Mycobacterial Sulfur Metabolism. Hanumantharao Paritala, et al. Infect Disord Drug Targets. ;13(2):85-115. PMC4332622, F6
Pathway figure: Mycothiol biosynthetic pathway
